One subsystem of iZ_1308, a genome-scale metabolic model of Escherichia coli O157:H7 str. EDL933: 15 reactions and 10 genes.

1. Murein polymerizing transglycosylase
   2 Undecaprenyl-diphospho-N-acetylmuramoyl-(N-acetylglucosamine)-L-ala-D-glu-meso-2,6-diaminopimeloyl-D-ala-D-ala [cytosol] -> 2 H+ [cytosol] + Two linked disacharide pentapeptide murein units (uncrosslinked, middle of chain) [periplasm] + 2 Undecaprenyl diphosphate [cytosol]
   Genes: (mrcA [Z4750] and mviN [Z1707]) or (mrcB [Z0160] and mviN [Z1707]) or (mviN [Z1707] and pbpC [Z3786])

2. Murein crosslinking transpeptidase 1A:(A2pm->D-ala) (periplasm)
   Two linked disacharide pentapeptide murein units (uncrosslinked, middle of chain) -> D-Alanine + Two disacharide linked murein units, pentapeptide crosslinked tetrapeptide (A2pm->D-ala) (middle of chain)  (periplasm)
   Genes: ftsI [Z0094] or mrdA [Z0781] or mrcB [Z0160] or mrcA [Z4750]

3. Murein D,D-carboxypeptidase (murein5px4p) (periplasm), EC 3.4.16.4
   H2O + Two disacharide linked murein units, pentapeptide crosslinked tetrapeptide (A2pm->D-ala) (middle of chain) -> D-Alanine + Two disacharide linked murein units, tetrapeptide corsslinked tetrapeptide (A2pm->D-ala) (middle of chain)  (periplasm)
   Genes: dacA [Z0777] or dacB [Z4544] or dacC [Z1066] or dacD [Z3171]

4. Murein L,D-carboxypeptidase (murein5px4p) (periplasm), EC 3.4.17.13
   H2O + Two disacharide linked murein units, pentapeptide crosslinked tetrapeptide (A2pm->D-ala) (middle of chain) -> D-Alanyl-D-alanine + Two disacharide linked murein units, tripeptide crosslinked tetrapeptide (A2pm->D-ala) (middle of chain)  (periplasm)

5. Murein crosslinking transpeptidase 1B:(A2pm->A2pm) (periplasm)
   Two linked disacharide pentapeptide murein units (uncrosslinked, middle of chain) -> D-Alanyl-D-alanine + Two disacharide linked murein units, pentapeptide corsslinked tripeptide (A2pm->A2pm) (middle of chain)  (periplasm)
   Genes: mrcB [Z0160] or mrcA [Z4750]

6. Murein L,D-carboxypeptidase (murein5px3p) (periplasm), EC 3.4.17.13
   H2O + Two disacharide linked murein units, pentapeptide corsslinked tripeptide (A2pm->A2pm) (middle of chain) -> D-Alanyl-D-alanine + Two disacharide linked murein units, tripeptide crosslinked tripeptide (A2pm->A2pm) (middle of chain)  (periplasm)

7. Murein D,D-carboxypeptidase (murein5p5p) (periplasm), EC 3.4.16.4
   H2O + Two linked disacharide pentapeptide murein units (uncrosslinked, middle of chain) -> D-Alanine + Two linked disacharide pentapeptide and tetrapeptide murein units (uncrosslinked, middle of chain)  (periplasm)
   Genes: dacA [Z0777] or dacB [Z4544] or dacC [Z1066] or dacD [Z3171]

8. Murein D,D-carboxypeptidase (murein5p4p) (periplasm), EC 3.4.16.4
   H2O + Two linked disacharide pentapeptide and tetrapeptide murein units (uncrosslinked, middle of chain) -> D-Alanine + Two linked disacharide tetrapeptide murein units (uncrosslinked, middle of chain)  (periplasm)
   Genes: dacA [Z0777] or dacB [Z4544] or dacC [Z1066] or dacD [Z3171]

9. Murein L,D-carboxypeptidase (murein4p4p) (periplasm), EC 3.4.17.13
   H2O + Two linked disacharide tetrapeptide murein units (uncrosslinked, middle of chain) -> D-Alanine + Two linked disacharide tetrapeptide and tripeptide murein units (uncrosslinked, middle of chain)  (periplasm)

10. Murein L,D-carboxypeptidase (murein4p3p) (periplasm), EC 3.4.17.13
   H2O + Two linked disacharide tetrapeptide and tripeptide murein units (uncrosslinked, middle of chain) -> D-Alanine + Two linked disacharide tripeptide murein units (uncrosslinked, middle of chain)  (periplasm)

11. Murein L,D-carboxypeptidase (murein5p5p) (periplasm), EC 3.4.17.13
   H2O + Two linked disacharide pentapeptide murein units (uncrosslinked, middle of chain) -> D-Alanyl-D-alanine + Two linked disacharide pentapeptide and tripeptide murein units (uncrosslinked, middle of chain)  (periplasm)

12. Murein D,D-carboxypeptidase (murein5p3p) (periplasm), EC 3.4.16.4
   H2O + Two linked disacharide pentapeptide and tripeptide murein units (uncrosslinked, middle of chain) -> D-Alanine + Two linked disacharide tetrapeptide and tripeptide murein units (uncrosslinked, middle of chain)  (periplasm)
   Genes: dacA [Z0777] or dacB [Z4544] or dacC [Z1066] or dacD [Z3171]

13. Murein polymerizing transglycosylase 2 (three linked units)
   Two linked disacharide pentapeptide murein units (uncrosslinked, middle of chain) [periplasm] + Undecaprenyl-diphospho-N-acetylmuramoyl-(N-acetylglucosamine)-L-ala-D-glu-meso-2,6-diaminopimeloyl-D-ala-D-ala [cytosol] -> H+ [cytosol] + Three linked disacharide pentapeptide murein units (uncrosslinked, middle of chain) [periplasm] + Undecaprenyl diphosphate [cytosol]
   Genes: (mrcA [Z4750] and mviN [Z1707]) or (mrcB [Z0160] and mviN [Z1707]) or (mviN [Z1707] and pbpC [Z3786])

14. Murein crosslinking transpeptidase 1A:(A2pm->D-ala) (periplasm)
   Three linked disacharide pentapeptide murein units (uncrosslinked, middle of chain) -> 2 D-Alanine + Three disacharide linked murein units (pentapeptide crosslinked tetrapeptide (A2pm->D-ala) tetrapeptide corsslinked tetrapeptide (A2pm->D-ala)) (middle of chain)  (periplasm)
   Genes: ftsI [Z0094] or mrdA [Z0781] or mrcA [Z4750] or mrcB [Z0160]

15. Murein D,D-carboxypeptidase (murein5px4px4p) (periplasm), EC 3.4.16.4
   H2O + Three disacharide linked murein units (pentapeptide crosslinked tetrapeptide (A2pm->D-ala) tetrapeptide corsslinked tetrapeptide (A2pm->D-ala)) (middle of chain) -> D-Alanine + Three disacharide linked murein units (tetrapeptide crosslinked tetrapeptide (A2pm->D-ala) & tetrapeptide corsslinked tetrapeptide (A2pm->D-ala)) (middle of chain)  (periplasm)
   Genes: dacA [Z0777] or dacB [Z4544] or dacC [Z1066] or dacD [Z3171]

Subsystem: Murein Biosynthesis